Troglitazone Predicted Metabolism Pathway (SMP0174854, PW176536)

Organism: Homo sapiens
Category: Metabolic

Description:
Metabolites of Troglitazone are predicted with biotransformer.

Proteins:
Cytochrome P450 3A4 (CYP3A4, P08684)

Compounds and other labels in the diagram:
Liver

References:
PMID 35536252, PMID 11181494, PMID 3460094, PMID 3267210